# Muc6
Organism: Mus musculus
Protein name: Mucin-6

Ligands in cell-cell communication lists:
1. Tff2 (Trefoil factor 2): listed by CellTalkDB, LIANA mouse consensus; PMID 26201258